A drug

## Properties
* Formula: C3018H4712N792O905S22
* Exact mass: 67234.0895
* Mol weight: 67275.94
* Type: Peptide
* Sequence: (Heavy chain) APASSSTKKT QLQLEHLLLN LQMILNGINN YKNPKLTRML TFKFYMPKKA TELKHLQCLE EELKPLEEVL KLAQSKNFHL RPRDLISNIN VIVLELKGSE TTFMCEYADE TATIVEFLNR WITFSQSIIS TLTEPKSSDK THTCPPCPAP PVAGPSVFLF PPKPKDTLMI SRTPEVTCVV VDVKHEDPEV KFNWYVDGVE VHNAKTKPRE EQYNSTYRVV SVLTVLHQDW LNGKEYKCKV SNKALPAPIE KTISKAKGQP REPQVYTLPP SREQMTKNQV KLTCLVKGFY PSDIAVEWES NGQPENNYKT TPPVLDSDGS FFLYSKLTVD KSRWQQGNVF SCSVLHEALH SHYTQKSLSL SPGK (Light chain) EPKSSDKTHT CPPCPAPPVA GPSVFLFPPK PKDTLMISRT PEVTCVVVDV KHEDPEVKFN WYVDGVEVHN AKTKPREEEY NSTYRVVSVL TVLHQDWLNG KEYKCKVSNK ALPAPIEKTI SKAKGQPREP QVYTLPPSRE EMTKNQVSLT CDVSGFYPSD IAVEWESDGQ PENNYKTTPP VLDSDGSFFL YSKLTVDKSR WEQGDVFSCS VLHEALHSHY TQKSLSLSPG K (Disulfide bridge: H58-H105, H144-L11, H147-L14, H178-H238, H284-H342, L45-L105, L151-L209)

## Efficacy
* Anti-inflammatory disease

## Targets
* IL2RA (CD25)

## Pathways of the targets
* Cytokine-cytokine receptor interaction (hsa04060)
* JAK-STAT signaling pathway (hsa04630)

This drug is Efpixileukin alfa (USAN).
KEGG drug D13094

## Classification
* Target-based classification of drugs > Signaling molecules and receptors > Cytokine receptors > Interleukin receptors > IL2RA (CD25)

## Comment
* Treatment of atopic dermatitis and psoriasis

## Cross-references
* CAS: 2996895-52-2
* PubChem: 508750764
